Reaction: H2O + Galactose 1-phosphate <-> Phosphate + Galactose (SABIO-RK)
MetaNetX Reaction: MNXR153717

Lactococcus lactis subsp. lactis: sugar-phosphatase (EC 3.1.3.23). Source: Purification and characterization of a small membrane-associated sugar phosphate phosphatase that is allosterically activated by HPr(Ser(P)) of the phosphotransferase system in Lactococcus lactis (PMID 7622485).
  Galactose 1-phosphate + H2O => Galactose + Phosphate
  H2O + Galactose 1-phosphate => Phosphate + Galactose; activated by HPr S46A
  Galactose 1-phosphate + H2O => Galactose + Phosphate; activated by HPr S46D